Therapeutically Targeting Cancers That Overexpress FOXC1: A Transcriptional Driver of Cell Plasticity, Partial EMT, and Cancer Metastasis
Therapeutically Targeting Cancers That Overexpress FOXC1: A Transcriptional Driver of Cell Plasticity, Partial EMT, and Cancer Metastasis. Tania Ray, et al. Front Oncol. 2021;11:721959. PMC8446626, F3

Targeted NFĸB, RAS/MAPK and PI3K/AKT/MTOR therapy strategies for FOXC1-overexpressing prometastatic cancers – I. Drugs that target the NFkB signaling pathway (Binding of transcriptional coactivator and RNA polymerase to p50/p65 heterodimer not shown). Indirect targeting opportunities are also depicted where targeted inhibition of alternate signaling pathways effectively blocks activation of the NFĸB signaling pathway as well. These include targeting of the EGFR receptor, various members of the RAS/MAPK signaling pathway (including RAS, RAF, MEK and ERK), as well as the individual members of the PI3K/AKT/mTOR signaling pathway.

Candidate Homo sapiens genes, from OCR of the figure and alias matching: NFKB1, RELA, FOXC1, PIN1, EGFR, EGF, MTOR
